MetaCyc pathway: L-alanine biosynthesis I

3 reactions in ModelSEED biochemistry, ordered through shared intermediates.

1. rxn00903 | L-Valine:2-oxoglutarate aminotransferase | 2-Oxoglutarate + L-Valine <=> L-Glutamate + 3-Methyl-2-oxobutanoate | EC 2.6.1.42, 2.6.1.6
2. rxn00904 | L-Valine:pyruvate aminotransferase | Pyruvate + L-Valine <=> L-Alanine + 3-Methyl-2-oxobutanoate | EC 2.6.1.66
3. rxn00283 | alanine racemase | L-Alanine <=> D-Alanine | EC 5.1.1.1; dG'0 -0.0 +/- 0.1 kcal/mol (openTECR)

Classes: L-alanine Biosynthesis; Proteinogenic Amino Acid Biosynthesis; Amino Acid Biosynthesis

Contained in: superpathway of L-alanine biosynthesis